MNXR157076: Exchange reaction for pitavastatin in intestinal lumen

Reaction: Pitavastatin (MNXM744865) [side 1] = Pitavastatin (MNXM744865) [side 2]
Mass and charge balanced. Transport between compartments.
Compounds:
- Pitavastatin (MNXM744865; biggM:ptvst), C50H46CaF2N2O8, charge 0, SMILES O=C([O-])CC(O)CC(O)/C=C/C1=C(C2CC2)N=C2C=CC=CC2=C1C1=CC=C(F)C=C1.O=C([O-])CC(O)CC(O)/C=C/C1=C(C2CC2)N=C2C=CC=CC2=C1C1=CC=C(F)C=C1.[Ca+2]

The same reaction in each source database:
- BiGG EX_ptvst_e (Exchange reaction for pitavastatin in intestinal lumen): Pitavastatin [model boundary] = Pitavastatin [extracellular]
- BiGG PTVSTitr: Pitavastatin [endoplasmic reticulum] = Pitavastatin [cytosol]
- BiGG PTVSTtep (Efflux of pitavastatin from enterocytes into portal blood): Pitavastatin [extracellular] = Pitavastatin [cytosol]
